Pathway figure: MAPK signaling pathway showing the target genes of microRNAs
Paper: A systematic review of microRNA expression profiling studies in human gastric cancer. Sirjana Shrestha, et al. Cancer Med. 2014 Aug;3(4):878-888. PMC4303155, Figure 2
Possible Homo sapiens genes, matched automatically to the figure's text: DAO, MPI, EGF, SRF, FLNA, DAXX, MAX, CD14, ECSIT
